nadR regulon
Bacillus subtilis subsp. subtilis str. 168, Abasy Atlas

Regulator gene: BSU27890, transcriptional repressor of de novo NAD biosynthesis

Repressed targets (6):
- nadC (BSU27860), nicotinate-nucleotide pyrophosphorylase: weak evidence
- nadB (BSU27870), L-aspartate oxidase: weak evidence
- nadA (BSU27850), quinolinate synthase A: weak evidence
- naiP (BSU02950), niacin permease: weak evidence
- nadR (BSU27890), transcription repressor NadR: weak evidence
- nifS (BSU27880), cysteine desulfurase NifS: weak evidence
